methoxy poly(ethylene glycol-co-epsilon-caprolactone)
Homo sapiens, Comparative Toxicogenomics Database, MeSH C439611

Interactions in context:
- [methoxy poly(ethylene glycol-co-epsilon-caprolactone) co-treated with tocophersolan co-treated with Resveratrol] results in decreased expression of ABCB1 protein (PMID 25392124)

Effects on cell and tissue processes:
- [methoxy poly(ethylene glycol-co-epsilon-caprolactone) co-treated with tocophersolan co-treated with Resveratrol] results in increased positive regulation of apoptotic process, in MCF-7 Cells (PMID 25392124)
- [methoxy poly(ethylene glycol-co-epsilon-caprolactone) co-treated with tocophersolan co-treated with Resveratrol] promotes the reaction [Doxorubicin results in increased positive regulation of cell death], in MCF-7 Cells (PMID 25392124)
- [methoxy poly(ethylene glycol-co-epsilon-caprolactone) co-treated with tocophersolan co-treated with Resveratrol] results in decreased xenobiotic detoxification by transmembrane export across the plasma membrane, in MCF-7 Cells (PMID 25392124)
- [[methoxy poly(ethylene glycol-co-epsilon-caprolactone) co-treated with tocophersolan co-treated with Resveratrol] results in decreased xenobiotic detoxification by transmembrane export across the plasma membrane] which results in decreased export of Doxorubicin, in MCF-7 Cells (PMID 25392124)
